Compound: Eupatilin
KEGG compound C10040

Properties:
* Formula: C18H16O7
* Exact mass: 344.0896
* Mol weight: 344.31

Classification:
* Lipids > PK  Polyketides > PK12 Flavonoids > PK1211 Flavones and Flavonols
* Phytochemical compounds > Flavonoids > Flavonoids > Flavones

Cross-references:
* CAS: 22368-21-4
* PubChem: 12226
* ChEBI: 4932
* LIPIDMAPS: LMPK12111228
* KNApSAcK: C00003845
* NIKKAJI: J16.781I
